Relations of Homo sapiens TEX47 in Comparative Toxicogenomics Database, through Pathway Commons

TEX47 is affected by aflatoxin B1 [PMID 27153756]; valproic acid [PMID 29154799].